Bordbar2011_TissueSpecific-Myocyte_MetablicNetwork (BioModels MODEL1111070002): Proline Metabolism
Organism: Homo sapiens
4 reactions and 6 genes.

1. pyrroline-5-carboxylate reductase (P5CRx), EC 1.5.1.2, 1.5.99.8
   1-Pyrroline-5-carboxylate + 2 H+ + NADH → NAD+ + L-Proline  (cytoplasm)
   Genes: NM_023078.1 or NM_013328.2

2. pyrroline-5-carboxylate reductase (P5CRy)
   1-Pyrroline-5-carboxylate + 2 H+ + NADPH → NADP+ + L-Proline  (cytoplasm)
   Genes: NM_013328.2 or NM_023078.1

3. proline oxidase (NAD), mitochondrial (PRO1xm), EC 1.5.1.2, 1.5.99.8
   NAD+ + L-Proline → 1-Pyrroline-5-carboxylate + 2 H+ + NADH  (mitochondrion)
   Genes: NM_006907.2 or NM_153824.1

4. Proline dehydrogenase (m) (PROD2m), EC 1.5.-.-, 1.5.99.8
   FAD + L-Proline → 1-Pyrroline-5-carboxylate + FADH2 + H+  (mitochondrion)
   Genes: NM_016335.3 or NM_021232.1

Genes: NM_023078.1, NM_013328.2, NM_006907.2, NM_153824.1, NM_016335.3, NM_021232.1